Relations of Homo sapiens DDX52 in Comparative Toxicogenomics Database, through Pathway Commons
This database curates links between chemicals and genes. Its gene-to-gene pairs are inferred by rule, often only because both genes are linked to the same chemical, so the cited papers may not show a direct effect.

DDX52 has its state changed by OGA.
DDX52 is affected by 1-chloro-2,4-dinitrobenzene; Arsenic [PMID 25304211]; CGP 52608 [PMID 28238834]; FR900359 [PMID 37730182]; Lactic Acid [PMID 30851411]; T-2 toxin [PMID 31863870]; Vincristine [PMID 23649840]; aflatoxin B1 [PMID 19770486, 27153756]; aristolochic acid A [PMID 33212167]; benzene [PMID 19162166]; bisphenol A [PMID 22576693, 25181051, 26063408, 33376534]; deoxynivalenol [PMID 31863870]; dioxygen [PMID 24236059]; enzyme inhibitor [PMID 23301498]; lead(0) [PMID 28903495]; methyl methanesulfonate [PMID 23649840]; quercetin [PMID 21632981]; ribonucleotide; silicon dioxide [PMID 25351596]; sodium arsenite [PMID 25493608]; temozolomide [PMID 31758290]; tert-butyl hydroperoxide [PMID 15336504]; urethane [PMID 28818685]; valproic acid [PMID 23179753, 23665938, 25979313, 28001369].
DDX52 is in a complex with RORA.